TOR2
Saccharomyces cerevisiae, iPTMnet

Note: the organism is that of the substrates

Substrates (phosphorylation sites) (1):
- YPK2 (putative protein kinase YPK2): S641 (PhosphoGRID); T659 (PhosphoGRID); S641 (UniProt); T659 (UniProt); PMID 16055732, 17330950, 19779198, 10074427
